A KEGG ortholog group

[Reactions catalysed]
  2-Methylcitrate <=> (Z)-But-2-ene-1,2,3-tricarboxylate + H2O (R04424)

[Pathways]
  Propanoate metabolism (map00640)
  Metabolic pathways (map01100)
  Microbial metabolism in diverse environments (map01120)
  Carbon metabolism (map01200)

[Modules]
  Methylcitrate cycle (M00982)

[Functional classification]
  Enzymes > 4. Lyases > 4.2  Carbon-oxygen lyases > 4.2.1  Hydro-lyases > 4.2.1.79  this ortholog

Name of this ortholog: 2-methylcitrate dehydratase
KEGG ortholog K01720
Symbol: prpD
EC: 4.2.1.79

[Genes in model organisms]
  Saccharomyces cerevisiae (budding yeast): PDH1
  Escherichia coli K-12 MG1655: prpD
  Bacillus subtilis subsp. subtilis 168: prpD
  Mycobacterium tuberculosis H37Rv: prpD
  Pseudomonas aeruginosa PAO1: prpD

[Cross-references]
  COG: COG2079
  GO: 0047547

[References]
  Blank L et al. AcnC of Escherichia coli is a 2-methylcitrate dehydratase (PrpD) that can use citrate and isocitrate as substrates. Microbiology 148:133-46 (2002) doi:10.1099/00221287-148-1-133
